Cytoplasmic_Dynein
Type: protein family
Organism: Homo sapiens
Identifier: SIGNOR-PF67
Members: DYNC1I1, DYNLL1, DYNC1I2, DYNC1H1, DYNC2H1, DYNLRB2, DYNLL2, DYNLRB1, DYNC1LI1

Targets:
Cytoplasmic_Dynein (protein family) up-regulates Cilium_assembly (phenotype) (indirect). PMID 16440056
Cytoplasmic_Dynein (protein family) up-regulates Microtubule-based_movement (phenotype) (indirect). PMID 16440056
Cytoplasmic_Dynein (protein family) up-regulates Organelle_transport (phenotype) (indirect). PMID 16440056
Cytoplasmic_Dynein (protein family) up-regulates Spindle_assembly (phenotype) (indirect). PMID 16440056